ivacaftor
Canis lupus familiaris, Comparative Toxicogenomics Database, MeSH C545203

Effects on cell and tissue processes:
- ivacaftor inhibits the reaction [ABCB11 protein mutant form results in decreased canalicular bile acid transport], in Kidney, Madin Darby Canine Kidney Cells (PMID 36142670)
